Organism: Homo sapiens
Source: CollecTRI2
Regulator class: candidate transcription cofactor
Content: signed links from curated resources and from text mining of abstracts (ExTRI2); counts in brackets are statements of an increase or a decrease

Activated targets (2):
- POLI (DNA polymerase iota): ExTRI2 (11 up, 1 down); PMID 12498690, 17318177, 1458533, 16971462, 15970593, 16033979, 10339547, 9203586 and 3 more
- UBTF (upstream binding transcription factor): ExTRI2; PMID 15970593

Regulator: TAF1C (TATA-box binding protein associated factor, RNA polymerase I subunit C)
